Signaling by adrenaline mediated by ADRA1A receptor via G-alpha-q (phospholipase c-activating, IP3, DAG)_Cardiac hypertrophy (Human)
Organism: Homo sapiens
Type: Gene Ontology causal activity model
Gene products: ADRA1A, GNAQ, PLCB3

Activities in causal order:
1. alpha1-adrenergic receptor activity, enabled by ADRA1A [PMID 37563160]
   input: GNAQ [PMID 37563160]
   occurs in: plasma membrane [PMID 24567387]
   part of: phospholipase C-activating G protein-coupled receptor signaling pathway (part of positive regulation of cardiac muscle hypertrophy) [PMID 37563160]
   small-molecule activator (+): (R)-adrenaline(1+)
   directly positively regulates (+) step 2 (GNAQ G protein activity)
2. G protein activity, enabled by GNAQ [PMID 37991948]
   occurs in: plasma membrane [PMID 19001095]
   part of: phospholipase C-activating G protein-coupled receptor signaling pathway [PMID 37991948]
   directly positively regulates (+) step 3 (PLCB3 phosphatidylinositol-4,5-bisphosphate phospholipase C activity)
3. phosphatidylinositol-4,5-bisphosphate phospholipase C activity, enabled by PLCB3 [PMID 9188725]
   occurs in: cytoplasm [PMID 29122926]
   output: 1,2-diacyl-sn-glycerol [PMID 9188725]; 1D-myo-inositol 1,4,5-trisphosphate(6-) [PMID 9188725]
   part of: phospholipase C-activating G protein-coupled receptor signaling pathway [PMID 20966218]